rpmE regulon
Bacillus subtilis 168, SubtiWiki

ribosomal protein L31 (bL31)

Function: translation
Locus: BSU_37070

Repressed targets (1):
- rpmE (BSU_37070), ribosomal protein L31 (bL31): autorepression
